# Hydroxyacylglutathione hydrolase-like protein (gene HAGHL, UniProt Q6PII5, HMDBP05976)

Organism: Homo sapiens
EC: 3.1.2.-
Location: Cytoplasmic
General function: Involved in hydrolase activity
Specific function: Hydrolase acting on ester bonds (Potential).
Domains: Lactamase_B (PF00753)

## Reactions
reaction R01736 (experimental data)

## Pathways
Pyruvate metabolism (map00620)

## Associated metabolites
Glutathione; S-Lactoylglutathione; D-Lactic acid; Water

## Gene Ontology
Biological process: glutathione biosynthetic process
Function: hydrolase activity; catalytic activity
Molecular function: zinc ion binding; metal ion binding; hydroxyacylglutathione hydrolase activity

## References
PMID 14702039, PMID 15489334, PMID 15616553, PMID 11157797